Drug resistance of PDGFR mutants

Organism: Homo sapiens
Source: Reactome R-HSA-9674415

PDGFRA is mutated in ~10% of gastrointestinal stromal tumors in a mutually exclusive manner with KIT mtutations. In contrast to KIT, PDGFRA GIST mutations occur more frequently in the activation domain, rather than the juxtamembrane domain. In addition to GIST, PDGFRA is subject to missense or small in-frame deletion mutations in haematological cancers and melanoma. In contrast, missense mutations in PDGFRB are rare (Heinrich et al, 2003; Corless et al, 2005; reviewed in Corless et al, 2011). Both PDGFRA and PDGFRB are also subject to oncogenic translocation events leading to the expression of fusion proteins (Cools et al, 2003; Simon et al, 2008; Salemi et al, 2009; Ohashi et al, 2010; reviewed in Appiah-Kubi et al, 2017).
Imatinib is a type II TKIs that is approved as first-line treatment of KIT- and PDGFR-driven tumors; however secondary mutations frequently contribute to the development of imatinib resistance. These secondary mutations further shift the equilibrium of the receptor toward the activated state, making imatinib and even approved second-line type II TKIs less effective. In consequence, considerable effort is devoted to discovery of type II and, in particular, type I TKIs that are active against highly activated PDGFR alleles (Smith et al, 2019; Lierman et al, 2019; reviewed in Roskoski, 2018; Klug et al, 2018).
References, PMID: 15221957, 31723821, 12522257, 19210352, 31085175, 29408302, 15928335, 28010895, 18234315, 29964125

Parent pathway: Signaling by PDGFR in disease
Sub-pathways:
- Sorafenib-resistant PDGFR mutants
- Regorafenib-resistant PDGFR mutants
- Sunitinib-resistant PDGFR mutants
- Imatinib-resistant PDGFR mutants

Genes (sub-pathways included) (1): PDGFRA